Organism: Shewanella denitrificans (strain OS217 / ATCC BAA-1090 / DSM 15013)

Sub-pathway: pyridoxal 5'-phosphate from pyridoxamine 5'-phosphate
Step 1 of 1: Pyridoxine/pyridoxamine 5'-phosphate oxidase, gene pdxH (Sden_2277), UniProt Q12LW9, EC 1.4.3.5
  pyridoxamine 5'-phosphate + O2 + H2O = pyridoxal 5'-phosphate + H2O2 + NH4(+) [RHEA:15817]
  pyridoxine 5'-phosphate + O2 = pyridoxal 5'-phosphate + H2O2 [RHEA:15149]
  Cofactors: FMN
  Evidence for the pathway: by sequence model

Sub-pathway: pyridoxal 5'-phosphate from pyridoxine 5'-phosphate
Step 1 of 1: Pyridoxine/pyridoxamine 5'-phosphate oxidase, gene pdxH (Sden_2277), UniProt Q12LW9, EC 1.4.3.5
  pyridoxamine 5'-phosphate + O2 + H2O = pyridoxal 5'-phosphate + H2O2 + NH4(+) [RHEA:15817]
  pyridoxine 5'-phosphate + O2 = pyridoxal 5'-phosphate + H2O2 [RHEA:15149]
  Cofactors: FMN
  Function: Catalyzes the oxidation of either pyridoxine 5'-phosphate (PNP) or pyridoxamine 5'-phosphate (PMP) into pyridoxal 5'-phosphate (PLP).
  Evidence for the pathway: by sequence model

Pathway: pyridoxal 5'-phosphate salvage (cofactor metabolism) in Shewanella denitrificans (strain OS217 / ATCC BAA-1090 / DSM 15013).
